UDP-D-galactopyranose (cpd30770) in ModelSEED biochemistry

formula C15H22N2O17P2, charge -2, mass 564.289; SMILES O=c1ccn([C@@H]2O[C@H](COP(=O)([O-])OP(=O)([O-])O[C@H]3O[C@H](CO)[C@H](O)[C@H](O)[C@H]3O)[C@@H](O)[C@H]2O)c(=O)[nH]1; InChIKey HSCJRCZFDFQWRP-ABVWGUQPSA-L

Synonyms: UDP-D-galactose; UDP-Gal; UDP-alpha-D-galactopyranose; UDP-alpha-D-galactose; UDP-galactose; uridine diphosphate alpha--D-galactose; uridine diphosphate galactose

MetaCyc CPD-14553; ChEBI 66914

Formed in:
- UDP-glucose + D-Galactose 1-phosphate <=> Glucose-1-phosphate + UDP-D-galactopyranose (rxn37681, EC 2.7.7.12)
- UTP + H+ + D-Galactose 1-phosphate <=> PPi + UDP-D-galactopyranose (rxn42452, EC 2.7.7.10, 2.7.7.64)
- UDP => UDP-D-galactopyranose (rxn42474, EC 2.4.1.205)
- UDP-glucose <=> UDP-D-galactopyranose (rxn45945, EC 5.1.3.2)
Consumed in:
- 1-(9Z-octadecenoyl)-2-hexadecanoyl-3-O-beta-D-galactosyl-sn-glycerol + UDP-D-galactopyranose <=> UDP + H+ + 1-18:1-2-16:0-digalactosyldiacylglycerol (rxn37715, EC 2.4.1.241)
- 1-(9Z,12Z-octadecadienoyl)-2-hexadecanoyl-3-O-beta-D-galactosyl-sn-glycerol + UDP-D-galactopyranose <=> UDP + H+ + 1-18:2-2-16:0-digalactosyldiacylglycerol (rxn37716, EC 2.4.1.241)
- 1-(9Z,12Z,15Z-octadecatrienoyl)-2-hexadecanoyl-3-O-beta-D-galactosyl-sn-glycerol + UDP-D-galactopyranose <=> UDP + H+ + 1-18:3-2-16:0-digalactosyldiacylglycerol (rxn37717, EC 2.4.1.241)
- UDP-D-galactopyranose + alpha-D-GalNAc-(1->3)-alpha-D-GalNAc-diphospho-ditrans,octacis-undecaprenol <=> UDP + H+ + beta-D-Gal-(1->3)-alpha-D-GalNAc-(1->3)-alpha-D-GalNAc-diphospho-ditrans,octacis-undecaprenol (rxn40770, EC 2.4.1.122)
- Undecaprenyl diphospho N-acetyl-glucosamine + UDP-D-galactopyranose <=> UDP + H+ + beta-D-galactosyl-(1->4)-N-acetyl-alpha-D-glucosaminyl-diphospho-ditrans,octacis-undecaprenol (rxn40777, EC 2.4.1.304)
- Oleanoic acid 3-O-glucuronide + UDP-D-galactopyranose <=> UDP + H+ + oleanolate 3-beta-D-glucuronoside-(3,1)-galactoside (rxn40837)
- N-Acetyl-beta-D-glucosaminyl-glycopeptide + UDP-D-galactopyranose <=> UDP + H+ + 1,3-beta-D-Galactosyl-N-acetyl-D-glucosaminyl-R (rxn40857, EC 2.4.1.86)
- UDP-D-galactopyranose <=> UDP-D-galacto-1,4-furanose (rxn40946, EC 5.4.99.9)
- UDP-N-acetylglucosamine + UDP-D-galactopyranose <=> H+ + UMP + UDP-N-acetyl-6-(D-galactose-1-phospho)-D-glucosamine (rxn40977, EC 2.7.8.18)
- Ceramidetrihexoside + UDP-D-galactopyranose <=> UDP + H+ + D-Galactosyl-1,4-N-acetyl-beta-D-glucosaminyl-1,3-beta-D-galactosyl- 1,4-beta-D-glucosylceramide (rxn41015, EC 2.4.1.275)
- soyasapogenol B-3-O-beta-glucuronide + UDP-D-galactopyranose <=> UDP + H+ + Soyasaponin III (rxn41098, EC 2.4.1.272)
- UDP-D-galactopyranose + N-Acetyl-alpha-D-galactosaminyl-diphospho-ditrans,octacis-undecaprenol <=> UDP + H+ + beta-D-Gal-(1->3)-alpha-D-GalNAc-diphospho-ditrans,octacis-undecaprenol (rxn41504, EC 2.4.1.M15)
- N,N'-diacetylbacillosaminyl-alpha1-diphospho-di-trans,octa-cis-undecaprenol + UDP-D-galactopyranose <=> UDP + H+ + galactosaminyl-alpha1,3-N,N'-diacetylbacillosaminyl-alpha1-diphospho-di-trans,octa-cis-undecaprenol (rxn41688)
- Chenodiol + UDP-D-galactopyranose <=> UDP + beta-D-galactosyl-chenodeoxycholate (rxn41720, EC 2.4.1.M19)
- N-Acetyl-beta-D-glucosaminyl-glycopeptide + UDP-D-galactopyranose <=> UDP + H+ + beta-D-Galactosyl-1,4-N-acetyl-D-glucosaminyl-glycoprotein (rxn41752, EC 2.4.1.38)
- PROCOLLAGEN-5-HYDROXY-L-LYSINE + UDP-D-galactopyranose <=> UDP + H+ + PROCOLLAGEN-5-GALACTOSYLOXY-L-LYSINE (rxn41857, EC 2.4.1.50)
- glucosyl-(heptosyl)3-Kdo2-lipid A-bisphosphate + UDP-D-galactopyranose <=> UDP + H+ + galactosyl-glucosyl-(heptosyl)3-Kdo2-lipid A-bisphosphate (rxn41869, EC 2.4.1.44)
- D-chiro-Inositol + UDP-D-galactopyranose <=> UDP + H+ + O-alpha-D-galactopyranosyl-(1->3)-1D-chiro-inositol (rxn41909)
- Xyloglucans-Galactose-2 + UDP-D-galactopyranose <=> UDP + H+ + Xyloglucans-Galactose-23 (rxn42057)
- GA2 + UDP-D-galactopyranose <=> UDP + H+ + CPD-19631 (rxn42111, EC 2.4.1.62)
- Core-Protein-L-Ser-Xyl + UDP-D-galactopyranose <=> UDP + H+ + CPD-8202 (rxn42169, EC 2.4.1.133)
- alpha-L-Fucosyl-(1->2)-D-galactosyl-R + UDP-D-galactopyranose <=> UDP + H+ + Galactosyl-fucosyl-galactosyl-R (rxn42207, EC 2.4.1.37)
- Indole-3-acetyl-myo-inositol + UDP-D-galactopyranose <=> UDP + H+ + 5-O-(Indol-3-ylacetyl-myo-inositol) D-galactoside (rxn42307, EC 2.4.1.156)
- D-Galactosyl-1,4-beta-D-glucosyl-R + UDP-D-galactopyranose <=> UDP + H+ + D-Galactosyl-1,3-beta-D-galactosyl-1,4-beta-D-glucosyl-R (rxn42341, EC 2.4.1.179)
- Glycerol-3-phosphate + UDP-D-galactopyranose <=> UDP + H+ + 2-(alpha-D-Galactosyl)-sn-glycerol 3-phosphate (rxn42369, EC 2.4.1.137)
- CPD-1100 + UDP-D-galactopyranose <=> UDP + H+ + CPD-7188 (rxn42404)
- N-Acetyl-D-glucosamine + UDP-D-galactopyranose <=> UDP + H+ + N-Acetyllactosamine (rxn42574, EC 2.4.1.90)
- N-Acetyllactosamine + UDP-D-galactopyranose <=> UDP + H+ + alpha-D-Galactosyl-1,3-beta-D-galactosyl-1,4-N-acetyl-D-glucosamine (rxn42833, EC 2.4.1.87)
- D-chiro-Inositol + UDP-D-galactopyranose <=> UDP + H+ + 2-O-alpha-D-galactopyranosyl-D-chiro-inositol (rxn42867)
- di-trans,poly-cis-Undecaprenyl phosphate + UDP-D-galactopyranose <=> UMP + alpha-D-Galactosyl-diphosphoundecaprenol (rxn43103, EC 2.7.8.6)
- Undecaprenyl diphospho N-acetyl-glucosamine + UDP-D-galactopyranose <=> UDP + H+ + beta-D-Gal-(1->3)-alpha-D-GlcNAc-diphospho-ditrans,octacis-undecaprenol (rxn43148, EC 2.4.1.303)
- UDP-D-galactopyranose + Type-2-H-Antigen <=> UDP + H+ + Type-2-B-antigen (rxn43389)
- 2-2-HYDROXYACYLSPHINGOSINE + UDP-D-galactopyranose <=> UDP + H+ + 1-BETA-D-GALACTOSYL-2-2-HYDROXYACYLS (rxn43588, EC 2.4.1.47)
- Cholate + UDP-D-galactopyranose <=> UDP + beta-D-galactosyl-cholate (rxn44028)
- Xyloglucans-Xylose + UDP-D-galactopyranose <=> UDP + Xyloglucans-Galactose-3 (rxn44036)
- Undecaprenyl diphospho N-acetyl-glucosamine + UDP-D-galactopyranose <=> UDP + H+ + alpha-D-Gal-(1->3)-alpha-D-GlcNAc-diphospho-ditrans,octacis-undecaprenol (rxn44076, EC 2.4.1.343)
- IdB 1027 + UDP-D-galactopyranose <=> UDP + Cyanidin 3-O-galactoside (rxn44151, EC 2.4.1.294)
- Glucocerebroside + UDP-D-galactopyranose <=> UDP + H+ + Lactosyl-Ceramides (rxn44259, EC 2.4.1.274)
- UDP-D-galactopyranose + isovitexin 2''-O-arabinoside <=> UDP + isovitexin 2''-O-arabinosyl 7-O-galactoside (rxn44290)
- Xyloglucans-Galactose-3 + UDP-D-galactopyranose <=> UDP + Xyloglucans-Galactose-23 (rxn44362)
- UDP-D-galactopyranose + CPD-16494 <=> UDP + H+ + I-antigens (rxn44374)
- N-ACETYL-D-GLUCOSAMINYL-13-BETA-D-GALAC + UDP-D-galactopyranose <=> UDP + H+ + Neolactohexaosylceramides (rxn44446)
- 2 UDP-D-galactopyranose + N4-N-ACETYL-BETA-D-GLUCOSAMINYL-XF <=> 2 UDP + 2 H+ + Man3-GlcNAc4-Xyl-Fuc-Gal2-Proteins (rxn44595)
- UDP-D-galactopyranose + Type-1-H-Antigen <=> UDP + H+ + Type-1-B-antigen (rxn44626)
- UDP-D-galactopyranose + 1-oleoyl-2-palmitoyl-glycerol <=> UDP + H+ + 1-(9Z-octadecenoyl)-2-hexadecanoyl-3-O-beta-D-galactosyl-sn-glycerol (rxn44722, EC 2.4.1.46)
- Isovitexin 2''-O-beta-D-glucoside + UDP-D-galactopyranose => UDP + 2 H+ + isovitexin 2''-O-beta-D-glucosyl 7-O-galactoside (rxn44799)
- 1,2-Diacyl-3-O-(alpha-D-glucopyranosyl)-sn-glycerol + UDP-D-galactopyranose <=> UDP + H+ + 12-DAG-alpha-D-GAL-alpha-D-Glc (rxn44800)
- D-Gal-NAc--Glycoproteins + UDP-D-galactopyranose <=> UDP + H+ + Core1 (rxn44958)
- Ceramide + UDP-D-galactopyranose <=> UDP + H+ + A-GALACTOSYLCERAMIDE (rxn44988)
- Kaempferol + UDP-D-galactopyranose => UDP + H+ + Trifolin (rxn45314, EC 2.4.1.234)
- Quercetin + UDP-D-galactopyranose => UDP + 2 H+ + Hyperin (rxn45587)
- UDP-D-galactopyranose + Ganglioside-GT2 <=> UDP + H+ + Ganglioside-GT1c (rxn46021)
- Sucrose + UDP-D-galactopyranose <=> UDP + H+ + Planteose (rxn46059, EC 2.4.1.167)
- Isovitexin + UDP-D-galactopyranose => UDP + 2 H+ + isovitexin 7-O-galactoside (rxn46110)
- Glycosaminoglycans + UDP-D-galactopyranose <=> UDP + H+ + D-Galactosylglycosaminoglycans (rxn46195, EC 2.4.1.74)
- oleanolate 3-beta-D-glucuronoside-28-glucoside + UDP-D-galactopyranose <=> UDP + H+ + oleanolate 3-beta-D-glucuronoside-(3,1)-galactoside-28-glucoside (rxn46345)
- A-GALACTOSYLCERAMIDE + UDP-D-galactopyranose <=> UDP + H+ + Digalactosylceramide (rxn46384, EC 2.4.1.241)
- L-Inositol + UDP-D-galactopyranose <=> UDP + H+ + Galactinol (rxn46403, EC 2.4.1.123)
- N-Acetyl-alpha-D-galactosaminide + UDP-D-galactopyranose <=> UDP + H+ + beta-D-Galactosyl-1,3-N-acetyl-D-galactosaminyl-R (rxn46418)
- Lactosyl-Ceramides + UDP-D-galactopyranose <=> UDP + H+ + Trihexosylceramide (rxn46504, EC 2.4.1.228)
- beta-D-Galactosyl-1,4-N-acetyl-D-glucosaminyl-glycoprotein + UDP-D-galactopyranose <=> UDP + H+ + ALPHA-D-GALACTOSYL-ETCETERA-GLUCOSAMINYL (rxn46532)
- Glycerol-3-phosphate + UDP-D-galactopyranose <=> UDP + H+ + alpha-D-Galactosyl-(1,1')-sn-glycerol 3-phosphate (rxn46817, EC 2.4.1.96)
- D-Galactosyl-12-diacyl-glycerols + UDP-D-galactopyranose <=> UDP + H+ + Galactosyl-galactosyl-diacyl-glycerols (rxn46854)
- UDP-D-galactopyranose + Ganglioside-GD2 <=> UDP + H+ + GD1b (rxn46960)
- CPD-8202 + UDP-D-galactopyranose <=> UDP + H+ + Gal-Gal-Xyl-Proteins (rxn46985, EC 2.4.1.134)
- UDP-D-galactopyranose + Neolactoheptaosylceramides <=> UDP + H+ + Neolactooctaosylceramides (rxn47012)
- UDP-D-galactopyranose + alpha-L-Fuc-(1->2)-beta-D-Gal-(1->3)-alpha-D-GalNAc-(1->3)-alpha-D-GalNAc-diphospho-ditrans,octacis-undecaprenol <=> UDP + H+ + alpha-D-Gal-(1->3)-(alpha-L-Fuc-(1->2))-beta-D-Gal-(1->3)-alpha-D-GalNAc-(1->3)-alpha-D-GalNAc-diphospho-ditrans,octacis-undecaprenol (rxn47081, EC 2.4.1.309)
- Deoxycholate + UDP-D-galactopyranose <=> UDP + beta-D-galactosyl-deoxycholate (rxn47163)
- 1,2-Diacyl-sn-glycerol + UDP-D-galactopyranose <=> UDP + H+ + D-Galactosyl-12-diacyl-glycerols (rxn47295)
- Sphingoid + UDP-D-galactopyranose <=> UDP + H+ + Psychosine (rxn47619, EC 2.4.1.23)
- galactosaminyl-alpha1,3-N,N'-diacetylbacillosaminyl-alpha1-diphospho-di-trans,octa-cis-undecaprenol + UDP-D-galactopyranose <=> UDP + H+ + (galactosaminyl)2-N,N'-diacetylbacillosaminyl-alpha1-diphospho-di-trans,octa-cis-undecaprenol (rxn47632)
- Globoside + UDP-D-galactopyranose <=> UDP + H+ + SSEA3 (rxn47794)
- UDP-D-galactopyranose + Gal-1-2-alpha-1-6-oligomannan <=> UDP + H+ + Pombe-galactomannans (rxn47846)
- GLUCOSAMINYL-13-N-ETCETERA-GALACTOSAMINY + UDP-D-galactopyranose <=> UDP + H+ + CPD-19686 (rxn47891)
- N-ACETYL-BETA-D-GLUCOSAMINYL-13-ETCETERA + UDP-D-galactopyranose <=> UDP + H+ + i-Antigens (rxn47938)
- Xyloglucans-Xylose + UDP-D-galactopyranose <=> UDP + Xyloglucans-Galactose-2 (rxn47951)
- Solanidine + UDP-D-galactopyranose <=> UDP + H+ + beta-D-Galactopyranoside, (3beta)-solanid-5-en-3-yl (rxn47992)
- D-Glucose + UDP-D-galactopyranose <=> UDP + H+ + LACT (rxn48062, EC 2.4.1.22)
- Sucrose + UDP-D-galactopyranose <=> UDP + H+ + alpha-D-Gal-(1->3)-alpha-D-Gal-(1->2)-beta-D-Fru (rxn48264)
- Ceramidetrihexoside + UDP-D-galactopyranose <=> UDP + H+ + Lc4Cer (rxn48357)
- 4 UDP-D-galactopyranose + 24-26-N-linked-Glycan <=> 4 UDP + 4 H+ + Galactosylated-N-Glycan (rxn48414)
- UDP-D-galactopyranose + a 1,2-diacyl-3-O-(beta-D-galactosyl)-sn-glycerol <=> UDP + H+ + 1,2-diacyl-3-O-[alpha-D-galactosyl-(1->6)-beta-D-galactosyl]-sn-glycerol (rxn48622)
- UDP-D-galactopyranose + a N-(2-hydroxyacyl)sphing-4-enine <=> UDP + H+ + a 1-(beta-D-galactosyl)-2-(2-hydroxyacyl)sphing-4-enine (rxn48649)
- UDP-D-galactopyranose + 3-O-(beta-D-galactosyl-(1->4)-beta-D-xylosyl)-L-seryl-[protein] <=> UDP + H+ + 3-O-(beta-D-galactosyl-(1->3)-beta-D-galactosyl-(1->4)-beta-D-xylosyl)-L-seryl-[protein] (rxn48711)
- LacCer + UDP-D-galactopyranose <=> UDP + H+ + Trihexosylceramide (rxn48719)
- UDP-D-galactopyranose + (5R)-5-hydroxy-L-lysyl-[collagen] <=> UDP + H+ + (5R)-5-O-(beta-D-galactosyl)-5-hydroxy-L-lysyl-[collagen] (rxn48768)
- beta-D-Galactosyl-1,4-N-acetyl-D-glucosaminyl-glycoprotein + UDP-D-galactopyranose <=> UDP + H+ + alpha-D-Galactosyl-1,3-beta-D-galactosyl-1,4-N-acetyl-D- glucosaminyl-R (rxn48801)
- UDP-D-galactopyranose + an N-acylsphing-4-enine <=> UDP + H+ + Cerebroside (rxn48807)
- alpha-L-Fucosyl-(1->2)-D-galactosyl-R + UDP-D-galactopyranose <=> UDP + H+ + alpha-D-galactosyl-(1,3)-[alpha-L-fucosyl-(1,2)]-D-galactoside (rxn48901)
- UDP-D-galactopyranose + a 1,2-diacyl-sn-glycerol <=> UDP + H+ + a 1,2-diacyl-3-O-(beta-D-galactosyl)-sn-glycerol (rxn48942)
- UDP-D-galactopyranose + 3-O-(beta-D-xylosyl)-L-seryl-[protein] <=> UDP + H+ + 3-O-(beta-D-galactosyl-(1->4)-beta-D-xylosyl)-L-seryl-[protein] (rxn48975)
- UDP-D-galactopyranose + an N-acetyl-alpha-D-galactosaminyl derivative <=> UDP + H+ + beta-D-Galactosyl-1,3-N-acetyl-D-galactosaminyl-R (rxn48998)
- GM2 + UDP-D-galactopyranose <=> UDP + H+ + GM1 (rxn49092)
- Indole-3-acetyl-myo-inositol + UDP-D-galactopyranose <=> UDP + H+ + 5-O-(indol-3-ylacetyl)-myo-inositol D-galactoside (rxn49391)
- UDP-D-galactopyranose + alpha-D-Glc-(1->3)-[L-alpha-D-Hep-(1->7)]-4-O-PO3(2-)-L-alpha-D-Hep-(1->3)-4-O-PO3(2-)-L-alpha-D-Hep-(1->5)-[alpha-Kdo-(2->4)]-alpha-Kdo-(2->6)-lipid A => UDP + H+ + alpha-D-Gal-(1->6)-alpha-D-Glc-(1->3)-[L-alpha-D-Hep-(1->7)]-4-O-PO3(2-)-L-alpha-D-Hep-(1->3)-4-O-PO3(2-)-L-alpha-D-Hep-(1->5)-[alpha-Kdo-(2->4)]-alpha-Kdo-(2->6)-lipid A (rxn49920)
- Soyasapogenol B 3-O-D-glucuronide + UDP-D-galactopyranose <=> UDP + H+ + Soyasaponin III (rxn50007)
- Glucocerebroside + UDP-D-galactopyranose <=> UDP + H+ + LacCer (rxn50008)
- Ceramidetrihexoside + UDP-D-galactopyranose <=> UDP + H+ + a neolactoside nLc4Cer(d18:1(4E)) (rxn50009)
- UDP-D-galactopyranose + cyanidin => UDP + Cyanidin 3-O-galactoside (rxn50410)
- Undecaprenyl diphospho N-acetyl-glucosamine + UDP-D-galactopyranose <=> UDP + H+ + beta-D-Gal-(1->4)-alpha-D-GlcNAc-diphospho-ditrans,octacis-undecaprenol (rxn50543)
- N-ACETYL-D-GLUCOSAMINYL-13-BETA-D-GALAC + UDP-D-galactopyranose <=> UDP + H+ + a neolactoside IV(3)-beta-[Gal-beta-(1->3)-GlcNAc]-nLc4Cer(d18:1(4E)) (rxn51461)
- Globoside + UDP-D-galactopyranose <=> UDP + H+ + Galactosylgloboside (rxn51471)
- LacCer + UDP-D-galactopyranose <=> UDP + H+ + iGb3Cer (rxn51472)
- UDP-D-galactopyranose + N-(2-hydroxy-hexanoyl)-sphing-4-enine <=> UDP + H+ + N-(2-hydroxy-hexanoyl)-beta-D-galactosyl-sphing-4-enine (rxn51723)
- UDP-D-galactopyranose + N-(2-hydroxy-hexanoyl)-sphinganine <=> UDP + H+ + N-(2-hydroxyhexanoyl)-beta-D-galactosylsphinganine (rxn51724)
- Sphinganine + UDP-D-galactopyranose <=> UDP + H+ + beta-D-galactosyl-(1<->1')-sphinganine (rxn51725)
- UDP-D-galactopyranose + globoside NORint <=> UDP + H+ + globoside NOR2 (rxn51755)
- UDP-D-galactopyranose + globoside NORint (d18:1(4E)) <=> UDP + H+ + globoside NOR2 (d18:1(4E)) (rxn51975)
- UDP-D-galactopyranose + an N-(2-hydroxyacyl)-sphinganine <=> UDP + H+ + an N-(2-hydroxyacyl)-beta-D-galactosyl-sphinganine (rxn51988)
- UDP-D-galactopyranose + a N-(2-hydroxyacyl)sphing-4-enine <=> UDP + H+ + N-(2-hydroxyacyl)-beta-D-galactosyl-sphing-4-enine (rxn51989)
- UDP-D-galactopyranose + ganglioside GD2 <=> UDP + H+ + ganglioside GD1b (rxn52584)
- UDP-D-galactopyranose + ganglioside GM2 <=> UDP + H+ + ganglioside GM1 (rxn52589)
- Globoside + UDP-D-galactopyranose <=> UDP + H+ + globoside NOR1 (d18:1(4E)) (rxn52590)
- UDP-D-galactopyranose + an N-acyl-sphingoid base <=> UDP + H+ + a D-galactosylceramide (rxn52602)
- UDP-D-galactopyranose + 1,2-diolein <=> UDP + H+ + 1,2-di-(9Z-octadecenoyl)-3-beta-D-galactosyl-sn-glycerol (rxn52632)
- UDP-D-galactopyranose + 1,2-di-(9Z,12Z-octadecadienoyl)-sn-glycerol <=> UDP + H+ + 1,2-(9Z,12Z-octadecadienoyl)-3-O-beta-D-galactosyl-sn-glycerol (rxn52635)
- UDP-D-galactopyranose + an N-acylsphing-4-enine <=> UDP + H+ + N-acyl-D-galactosylsphing-4-enine (rxn52822)
- UDP-D-galactopyranose + a 1,2-diacyl-3-O-(beta-D-galactosyl)-sn-glycerol <=> UDP + H+ + CPD-10363 (rxn53558)
- UDP-D-galactopyranose + an N-acetyl-alpha-D-glucosaminyl derivative <=> UDP + H+ + a beta-D-galactosyl-(1->3)-N-acetyl-alpha-D-glucosaminyl derivative (rxn54020)
- UDP-D-galactopyranose + globoside Gb4Cer <=> UDP + H+ + globoside NOR1 (rxn54042)
- UDP-D-galactopyranose + 3-O-[N-acetyl-alpha-D-galactosaminyl]-L-threonyl-[protein] <=> UDP + H+ + O(3)-[beta-D-galactosyl-(1->3)-N-acetyl-alpha-D-galactosaminyl]-L-threonyl-[protein] (rxn54045)
- UDP-D-galactopyranose + 3-O-[N-acetyl-alpha-D-galactosaminyl]-L-seryl-[protein] <=> UDP + H+ + O(3)-[beta-D-galactosyl-(1->3)-N-acetyl-alpha-D-galactosaminyl]-L-seryl-[protein] (rxn54046)
- 4 UDP-D-galactopyranose + N(4)-{beta-D-GlcNAc-(1->2)-[beta-D-GlcNAc-(1->4)]-alpha-D-Man-(1->3)-[beta-D-GlcNAc-(1->2)-[beta-D-GlcNAc-(1->6)]-alpha-D-Man-(1->6)]-beta-D-Man-(1->4)-beta-D-GlcNAcl-(1->4)-beta-D-GlcNAc}-L-asparaginyl-[protein] <=> 4 UDP + 4 H+ + N(4)-{beta-D-Gal-(1->4)-beta-D-GlcNAc-(1->2)-[beta-D-Gal-(1->4)-beta-D-GlcNAc-(1->4)]-alpha-D-Man-(1->3)-[beta-D-Gal-(1->4)-beta-D-GlcNAc-(1->2)-[beta-D-Gal-(1->4)-beta-D-GlcNAc-(1->6)]-alpha-D-Man-(1->6)]-beta-D-Man-(1->4)-beta-D-GlcNAc-(1->4)-beta-D-GlcNAc}-L-asparaginyl-[protein] (rxn54061)
- UDP-D-galactopyranose + beta-D-galactosyl-(1->4)-beta-D-glucosyl-(1<->1)-ceramide <=> UDP + H+ + globoside Gb3Cer (rxn54123)
- UDP-D-galactopyranose + globoside Gb3Cer <=> UDP + H+ + GalGb3Cer (rxn54148)
- UDP-D-galactopyranose + beta-D-Gal-(1<->1')-Cer <=> UDP + H+ + alpha-D-Gal-(1->4)-beta-D-Gal-(1<->1')-Cer (rxn54785)
- Cerebroside + UDP-D-galactopyranose <=> UDP + H+ + alpha-D-Gal-(1->4)-beta-D-Gal-(1<->1')-Cer(d18:1(4E)) (rxn54789)
- UDP-D-galactopyranose + beta-D-GlcNAc-(1->3)-beta-D-Gal-(1->4)-beta-D-Glc-(1<->1)-ceramide <=> UDP + H+ + a neolactoside nLc4Cer (rxn54980)
- UDP-D-galactopyranose + a neolactoside IV(3)-beta-GlcNAc-nLc4Cer <=> UDP + H+ + beta-D-galactosyl-(1->4)-N-acetyl-beta-D-glucosaminyl-(1->3)-beta-D-galactosyl-(1->4)-N-acetyl-beta-D-glucosaminyl-(1->3)-beta-D-galactosyl-(1->4)-beta-D-glucosyl-(1<->1')-ceramide (rxn55280)
- UDP-D-galactopyranose + Glucosyl-ceramides <=> UDP + H+ + beta-D-galactosyl-(1->4)-beta-D-glucosyl-(1<->1)-ceramide (rxn55281)
- UDP-D-galactopyranose + 3-O-{beta-D-galactosyl-(1->3)-[6-O-sulfo-N-acetyl-beta-D-glucosaminyl-(1->6)]-N-acetyl-alpha-D-galactosaminyl}-L-threonyl-[protein] <=> UDP + H+ + 3-O-{beta-D-galactosyl-(1->3)-[beta-D-galactosyl-(1->4)-6-O-sulfo-N-acetyl-beta-D-glucosaminyl-(1->6)]-N-acetyl-alpha-D-galactosaminyl}-L-threonyl-[protein] (rxn56417)
- UDP-D-galactopyranose + 3-O-{beta-D-galactosyl-(1->3)-[6-O-sulfo-N-acetyl-beta-D-glucosaminyl-(1->6)]-N-acetyl-alpha-D-galactosaminyl}-L-seryl-[protein] <=> UDP + H+ + 3-O-{beta-D-galactosyl-(1->3)-[beta-D-galactosyl-(1->4)-6-O-sulfo-N-acetyl-beta-D-glucosaminyl-(1->6)]-N-acetyl-alpha-D-galactosaminyl}-L-seryl-[protein] (rxn56432)
- UDP-D-galactopyranose + 3-O-(N-acetyl-beta-D-glucosaminyl-(1->3)-alpha-L-fucosyl)-L-seryl-[EGF-like domain protein] <=> UDP + H+ + 3-O-(beta-D-Gal-(1->4)-beta-D-GlcNAc-(1->3)-alpha-L-Fuc)-L-seryl-[EGF-like domain protein] (rxn56938)
- UDP-D-galactopyranose + 3-O-(N-acetyl-beta-D-glucosaminyl-(1->3)-alpha-L-fucosyl)-L-threonyl-[EGF-like domain protein] <=> UDP + H+ + 3-O-(beta-D-Gal-(1->4)-beta-D-GlcNAc-(1->3)-alpha-L-Fuc)-L-threonyl-[EGF-like domain protein] (rxn56946)
- galactosyl-glucosyl-(heptosyl)3-Kdo2-lipid A-bisphosphate + UDP-D-galactopyranose <=> UDP + H+ + galactosyl-(1->3)-[galactosyl-(1->6)]-glucosyl-(1->3)-(heptosyl)3-Kdo2-lipid A-bisphosphate (rxn57040)
- UDP-D-galactopyranose + alpha-D-Glu-(1->4)-alpha-L-Rha-(1->3)-alpha-D-Gal-PP-Und <=> UDP + H+ + alpha-D-Gal-(1->6)-alpha-D-Glu-(1->4)-alpha-L-Rha-(1->3)-alpha-D-Gal-PP-Und (rxn57048)
- UDP-D-galactopyranose + alpha-D-GalNAc-(1->3)-alpha-D-GalNAc-diphospho-ditrans,octacis-undecaprenol <=> UDP + H+ + alpha-D-Gal-(1->4)-alpha-D-GalNAc-(1->3)-alpha-D-GalNAc-diphospho-ditrans,octacis-undecaprenol (rxn57114)
- UDP-D-galactopyranose + alpha-D-GalNAc-(1->3)-alpha-D-GlcNAc-PP-Und <=> UDP + H+ + beta-D-Gal-(1->3)-alpha-D-GalNAc-(1->3)-alpha-D-GlcNAc-PP-Und (rxn57149)
- UDP-D-galactopyranose + alpha-L-Rha-(1->3)-alpha-D-GlcNAc-PP-Und <=> UDP + H+ + alpha-D-Gal-(1->4)-alpha-L-rha-(1->3)-GlcNAc-PP-undecaprenol (rxn57155)
- UDP-D-galactopyranose + alpha-D-Man-(1->2)-alpha-D-Man-(1->3)-alpha-D-GalNAc-PP-Und <=> UDP + H+ + alpha-D-Gal-(1->6)-alpha-D-Man-(1->2)-alpha-D-Man-(1->3)-alpha-D-GalNAc-PP-Und (rxn57194)
- UDP-D-galactopyranose + galactosyl-(1->3)-[galactosyl-(1->6)]-glucosyl-(1->3)-(heptosyl)3-Kdo2-lipid A-bisphosphate <=> UDP + H+ + galactosyl2-(glucosyl)2-(heptosyl)3-Kdo2-lipid A-bisphosphate (Salmonella typhimurium) (rxn57446)
- UDP-D-galactopyranose + beta-D-GlcNAc-(1->3)-alpha-D-Gal-(1->3)-GalNAc-PP-Und <=> UDP + H+ + beta-D-galactosyl-[1->3]-N-acetyl-beta-D-glucosaminyl-[1->3]-alpha-D-galactosyl-[1->3]-N-acetyl-D-galactosamine (rxn57965)
- UDP-D-galactopyranose + beta-D-Gal-(1->3)-alpha-D-GalNAc-diphospho-ditrans,octacis-undecaprenol <=> UDP + H+ + alpha-D-Gal-(1->3)-beta-D-Gal-(1->3)-alpha-D-GalNAc-diphospho-ditrans,octacis-undecaprenol (rxn58183)
- UDP-D-galactopyranose + a rhamnogalacturonan I backbone <=> UDP + H+ + a beta-D-galactosyl-(1->4)-[rhamnogalacturonan backbone] (rxn58445)
- UDP-D-galactopyranose + alpha-Neu5Ac-(2->3)-beta-D-Gal-(1->3)-alpha-D-GalNAc-PP-Und <=> UDP + H+ + alpha-D-Gal-(1->4)-alpha-Neu5Ac-(2->3)-beta-D-galactosyl-(1->3)-N-acetyl-alpha-D-galactosaminyl-PP-Und (rxn58479)
- UDP-D-galactopyranose + beta-D-Gal-(1->3)-alpha-D-GalNAc-diphospho-ditrans,octacis-undecaprenol <=> UDP + H+ + alpha-D-Gal-(1->4)-beta-D-Gal-(1->3)-alpha-D-GalNAc-diphospho-ditrans,octacis-undecaprenol (rxn58614)
- UDP-D-galactopyranose + beta-D-GlcA-(1->3)-2-O-Ac-alpha-D-Gal-(1->3)-alpha-L-Fuc-(1->4)-3-O-Ac-alpha-L-Fuc-(1->3)-alpha-D-Glc-PP-Und <=> UDP + H+ + alpha-D-Gal-(1->4)-beta-D-GlcA-(1->3)-2-O-Ac-alpha-D-Gal-(1->3)-alpha-L-Fuc-(1->4)-3-O-Ac-alpha-L-Fuc-(1->3)-alpha-D-Glc-PP-Und (rxn58747)
- UDP-D-galactopyranose + hyosamine <=> UDP + H+ + 3-N-methylgalacamine (rxn58915)
- UDP-D-galactopyranose + alpha-D-Gal-(1->4)-alpha-D-GalNAc-(1->3)-alpha-D-GalNAc-diphospho-ditrans,octacis-undecaprenol <=> UDP + H+ + alpha-D-Gal-(1->6)-alpha-D-Gal-(1->4)-alpha-D-GalNAc-(1->3)-alpha-D-GalNAc-diphospho-ditrans,octacis-undecaprenol (rxn58944)
- UDP-D-galactopyranose + alpha-D-Glc-(1->4)-alpha-D-GalNAc-(1->3)-alpha-D-GalNAc-diphospho-ditrans,octacis-undecaprenol <=> UDP + H+ + beta-D-Gal-(1->4)-alpha-D-Glc-(1->4)-alpha-D-GalNAc-(1->3)-alpha-D-GalNAc-PP-Und (rxn58991)
- UDP-D-galactopyranose + beta-D-GlcNAc-(1->3)-alpha-D-Gal-(1->3)-alpha-D-GlcNAc-PP-undecaprenol <=> UDP + H+ + beta-D-Gal-(1->3)-beta-D-GlcNAc-(1->3)-alpha-D-Gal-(1->3)-alpha-D-GlcNAc-PP-undecaprenol (rxn58993)
- UDP-D-galactopyranose + beta-D-Gal-(1->3)-alpha-D-GalNAc-(1->3)-alpha-D-GlcNAc-PP-Und <=> UDP + H+ + alpha-D-Gal-(1->3)-beta-D-Gal-(1->3)-alpha-D-GalNAc-(1->3)-alpha-D-GlcNAc-PP-undecaprenol (rxn59009)
- UDP-D-galactopyranose + alpha-L-FucNAm-(1->3)-alpha-D-GlcNAc-PP-undecaprenol <=> UDP + H+ + alpha-D-Gal-(1->3)-alpha-L-FucNAm-(1->3)-alpha-D-GlcNAc-PP-undecaprenol (rxn59043)
- UDP-D-galactopyranose + alpha-D-GlcNAc-(1->2)-[alpha-D,D-Hep-(1->3)]3-alpha-D-Glu-(1->3)-[alpha-D-Glu-(1->6)]3-alpha-D,D-Hep-(1->3)-beta-L-Fuc-(1->3)-alpha-D-GlcNAc-diphospho-ditrans,octacis-undecaprenol <=> UDP + H+ + beta-D-Gal-(1->4)-alpha-D-GlcNAc-(1->2)-[alpha-D,D-Hep-(1->3)]3-alpha-D-Glu-(1->3)-[alpha-D-Glu-(1->6)]3-alpha-D,D-Hep-(1->3)-beta-L-Fuc-(1->3)-alpha-D-GlcNAc-diphospho-ditrans,octacis-undecaprenol (rxn59138)
- UDP-D-galactopyranose + beta-D-Gal-(1->4)-[beta-D-GlcNAc-(1->2)]-beta-D-Glc-(1->3)-alpha-D-GalNAc-PP-Und <=> UDP + H+ + beta-D-Gal-(1->4)-beta-D-Gal-(1->4)-[beta-D-GlcNAc-(1->2)]-beta-D-Glc-(1->3)-alpha-D-GalNAc-PP-Und (rxn59140)
- UDP-D-galactopyranose + beta-D-Glcl-(1->3)-beta-D-Gal-(1->3)-alpha-D-GalNAc-diphospho-ditrans,octacis-undecaprenol <=> UDP + H+ + beta-D-Gal-(1->6)-beta-D-Glcl-(1->3)-beta-D-Gal-(1->3)-alpha-D-GalNAc-PP-Und (rxn59331)
- UDP-D-galactopyranose + N-Acetyl-alpha-D-galactosaminyl-diphospho-ditrans,octacis-undecaprenol <=> UDP + H+ + alpha-D-Gal-(1->3)-alpha-D-GalNAc-PP-Und (rxn59554)
- UDP-D-galactopyranose + beta-D-Qui3NAc-(1->3)-beta-D-Ribf-(1->4)-beta-D-Gal-(1->3)-alpha-D-GalNAc-PP-Und <=> UDP + H+ + beta-D-Qui3NAc-(1->3)-beta-D-Ribf-(1->4)-[alpha-D-Gal-(1->3)]-beta-D-Gal-(1->3)-alpha-D-GalNAc-PP-Und (rxn59622)
- UDP-D-galactopyranose + a [protein with EGF-like domain]-3-O-[N-acteyl-beta-D-glucosaminyl-(1->3)-alpha-L-fucosyl]-(L-serine/L-threonine) <=> UDP + H+ + a [protein with EGF-like domain]-3-O-[beta-D-galactosyl-(1->4)-N-acteyl-beta-D-glucosaminyl-(1->3)-alpha-L-fucosyl]-(L-serine/L-threonine) (rxn59765)
- UDP-D-galactopyranose + beta-D-GlcNAc-(1->3)-{beta-D-Gal-(1->4)-[alpha-L-Fuc-(1->3)]-alpha-D-GlcNAc-(1->2)}2-[alpha-D,D-Hep-(1->3)]3-alpha-D-Glu-(1->3)-[alpha-D-Glu-(1->6)]3-alpha-D,D-Hep-(1->3)-beta-L-Fuc-(1->3)-alpha-D-GlcNAc-diphospho-ditrans,octacis-undecaprenol <=> UDP + H+ + beta-D-Gal-(1->4)-beta-D-GlcNAc-(1->3)-{beta-D-Gal-(1->4)-[alpha-L-Fuc-(1->3)]-alpha-D-GlcNAc-(1->2)}2-[alpha-D,D-Hep-(1->3)]3-alpha-D-Glu-(1->3)-[alpha-D-Glu-(1->6)]3-alpha-D,D-Hep-(1->3)-beta-L-Fuc-(1->3)-alpha-D-GlcNAc-diphospho-ditrans,octacis-undecaprenol (rxn59836)
- UDP-D-galactopyranose + alpha-L-FucNAc-(1->3)-alpha-D-GlcNAc-PP-Und <=> UDP + H+ + beta-D-Gal-(1->3)-alpha-L-FucNAc-(1->3)-alpha-D-GlcNAc-PP-undecaprenol (rxn59873)
- 2-Deoxystreptamine + UDP-D-galactopyranose <=> UDP + H+ + galacamine (rxn59875)
- UDP-D-galactopyranose + alpha-D-GlcNAc-(1->4)-alpha-L-Rha-(1->3)-alpha-D-GlcNAc-PP-undecaprenol <=> UDP + H+ + beta-D-Gal-(1->3)-alpha-D-GlcNAc-(1->4)-alpha-L-Rha-(1->3)-alpha-D-GlcNAc-PP-undecaprenol (rxn59934)
- UDP-D-galactopyranose + alpha-D-Gal-(1->3)-alpha-D-GlcNAc-diphospho-ditrans,octacis-undecaprenol <=> UDP + H+ + beta-D-Gal-(1->3)-alpha-D-Gal-(1->3)-alpha-D-GlcNAc-diphospho-ditrans,octacis-undecaprenol (rxn59952)
- UDP-D-galactopyranose + alpha-D-GlcNAc-(1->2)-beta-D-Gal-(1->4)-[alpha-L-Fuc-(1->3)]-alpha-D-GlcNAc-(1->2)-[alpha-D,D-Hep-(1->3)]3-alpha-D-Glu-(1->3)-[alpha-D-Glu-(1->6)]3-alpha-D,D-Hep-(1->3)-beta-L-Fuc-(1->3)-alpha-D-GlcNAc-diphospho-ditrans,octacis-undecaprenol <=> UDP + H+ + beta-D-Gal-(1->4)-alpha-D-GlcNAc-(1->2)-beta-D-Gal-(1->4)-[alpha-L-Fuc-(1->3)]-alpha-D-GlcNAc-(1->2)-[alpha-D,D-Hep-(1->3)]3-alpha-D-Glu-(1->3)-[alpha-D-Glu-(1->6)]3-alpha-D,D-Hep-(1->3)-beta-L-Fuc-(1->3)-alpha-D-GlcNAc-diphospho-ditrans,octacis-undecaprenol (rxn59984)
- UDP-D-galactopyranose + alpha-D,D-Hep-(1->2)-alpha-L,D-Hep-(1->3)-alpha-L,D-Hep-(1->5)-tetra-acylated lipid A (H. pylori) <=> UDP + H+ + beta-D-Gal-(1->7)-alpha-D,D-Hep-(1->2)-alpha-L,D-Hep-(1->3)-alpha-L,D-Hep-(1->5)-tetra-acylated lipid A (H. pylori) (rxn59994)
- UDP-D-galactopyranose + alpha-Neu5Ac-(2->3)-beta-D-Glc-(1->3)-alpha-D-GlcNAc-PP-Und <=> UDP + H+ + alpha-Neu5Ac-(2->3)-[alpha-D-Gal-(1->2)]-beta-D-Glc-(1->3)-alpha-D-GlcNAc-PP-Und (rxn60021)
- UDP-D-galactopyranose + alpha-L-Fuc-(1->4)-2/3-O-Ac-alpha-L-Fuc-(1->3)-alpha-D-Glc-PP-Und <=> UDP + H+ + alpha-D-Gal-(1->3)-alpha-L-Fuc-(1->4)-2/3-O-Ac-alpha-L-Fuc-(1->3)-alpha-D-Glc-PP-Und (rxn60084)
- Solasodine + UDP-D-galactopyranose <=> UDP + H+ + solasodine 3-O-beta-D-galactoside (rxn60378)
- UDP-D-galactopyranose + alpha-D-GlcNAc-(1->4)-beta-D-Gal-(1->3)-alpha-D-GlcNAc-PP-undecaprenol <=> UDP + H+ + beta-D-Gal-(1->4)-alpha-D-GlcNAc-(1->4)-beta-D-Gal-(1->3)-alpha-D-GlcNAc-PP-undecaprenol (rxn60403)
- UDP-D-galactopyranose + beta-D-GalNAc-(1->4)-alpha-D-Gal-(1->3)-alpha-D-GalNAc-PP-Und <=> UDP + H+ + beta-D-Gal-(1->3)-beta-D-GalNAc-(1->4)-alpha-D-Gal-(1->3)-alpha-D-GalNAc-PP-Und (rxn60470)
- UDP-D-galactopyranose + beta-D-ManNAc-(1->6)-beta-D-Galf-(1->3)-alpha-D-GlcNAc-PP-Und <=> UDP + H+ + alpha-D-Gal-(1->3)-beta-D-ManNAc-(1->6)-beta-D-Galf-(1->3)-alpha-D-GlcNAc-PP-Und (rxn60571)
- Tomatidine + UDP-D-galactopyranose <=> UDP + H+ + tomatidine galactoside (rxn60660)
- UDP-D-galactopyranose + beta-D-Glc-(1->3)-alpha-D-GalNAc-PP-Und <=> UDP + H+ + beta-D-Gal-(1->4)-beta-D-Glc-(1->3)-alpha-D-GalNAc-PP-Und (rxn60691)